Left side:
- 3-O-[beta-D-galactosyl-(1->2)-beta-D-glucuronosyl]-quillate [3-O-[β-D-galactosyl-(1→2)-β-D-glucuronosyl]-quillate]: CHEBI:234160; formula C42H62O16, charge -2; SMILES CC1(C)CC[C@]2(C(=O)[O-])[C@H](O)C[C@]3(C)C(=CC[C@@H]4[C@@]5(C)CC[C@H](O[C@@H]6O[C@H](C(=O)[O-])[C@@H](O)[C@H](O)[C@H]6O[C@@H]6O[C@H](CO)[C@H](O)[C@H](O)[C@H]6O)[C@@](C)(C=O)[C@@H]5CC[C@]43C)[C@@H]2C1
- UDP-beta-L-rhamnose [UDP-β-L-rhamnose(2−)]: CHEBI:83836; formula C15H22N2O16P2, charge -2; SMILES C[C@@H]1O[C@H](OP(=O)([O-])OP(=O)([O-])OC[C@H]2O[C@@H](n3ccc(=O)[nH]c3=O)[C@H](O)[C@@H]2O)[C@H](O)[C@H](O)[C@H]1O
Right side:
- 3-O-{alpha-L-Rha-(1->3)-[beta-D-Gal-(1->2)]-beta-D-GlcA}-quillate [3-O-{α-L-Rha-(1→3)-[β-D-Gal-(1→2)]-β-D-GlcA}-quillate]: CHEBI:234183; formula C48H72O20, charge -2; SMILES C[C@@H]1O[C@@H](O[C@H]2[C@H](O)[C@@H](C(=O)[O-])O[C@@H](O[C@H]3CC[C@]4(C)[C@H]5CC=C6[C@@H]7CC(C)(C)CC[C@]7(C(=O)[O-])[C@H](O)C[C@@]6(C)[C@]5(C)CC[C@H]4[C@]3(C)C=O)[C@@H]2O[C@@H]2O[C@H](CO)[C@H](O)[C@H](O)[C@H]2O)[C@H](O)[C@H](O)[C@H]1O
- UDP [UDP(3−)]: CHEBI:58223; formula C9H11N2O12P2, charge -3; SMILES O=c1ccn([C@@H]2O[C@H](COP(=O)([O-])OP(=O)([O-])[O-])[C@@H](O)[C@H]2O)c(=O)[nH]1
- H(+) [hydron]: CHEBI:15378; formula H, charge 1; SMILES [H+]
Reaction SMILES (left to right): [H][C@]12CC=C3[C@]4([H])CC(C)(C)CC[C@]4(C(=O)[O-])[C@H](O)C[C@@]3(C)[C@]1(C)CC[C@]1([H])[C@]2(C)CC[C@H](O[C@@H]2O[C@H](C(=O)[O-])[C@@H](O)[C@H](O)[C@H]2O[C@@H]2O[C@H](CO)[C@H](O)[C@H](O)[C@H]2O)[C@@]1(C)C=O.C[C@@H]1O[C@H](OP(=O)([O-])OP(=O)([O-])OC[C@H]2O[C@@H](N3C=CC(=O)NC3=O)[C@H](O)[C@@H]2O)[C@H](O)[C@H](O)[C@H]1O>>[H][C@]12CC=C3[C@]4([H])CC(C)(C)CC[C@]4(C(=O)[O-])[C@H](O)C[C@@]3(C)[C@]1(C)CC[C@]1([H])[C@]2(C)CC[C@H](O[C@@H]2O[C@H](C(=O)[O-])[C@@H](O)[C@H](O[C@@H]3O[C@@H](C)[C@H](O)[C@@H](O)[C@H]3O)[C@H]2O[C@@H]2O[C@H](CO)[C@H](O)[C@H](O)[C@H]2O)[C@@]1(C)C=O.O=C1C=CN([C@@H]2O[C@H](COP(=O)([O-])OP(=O)([O-])[O-])[C@@H](O)[C@H]2O)C(=O)N1.[H+]
Status: approved, chemically balanced.

Literature: PMID:36952412

These participants make up RHEA:85095: 3-O-[beta-D-galactosyl-(1->2)-beta-D-glucuronosyl]-quillate + UDP-beta-L-rhamnose = 3-O-{alpha-L-Rha-(1->3)-[beta-D-Gal-(1->2)]-beta-D-GlcA}-quillate + UDP + H(+)
Cross-references: KEGG R13154
